Reaction: 2-Oxo-carboxylates (MNXM481104) + NH4(+) (MNXM729302) + H2O2 (MNXM732620) = D-Amino-Acids (MNXM507461) + O2 (MNXM735438) + H2O (WATER)
Not balanced or not checked.
Compounds:
- 2-Oxo-carboxylates (MNXM481104; seedM:cpd21904), C2O3*, charge -1, SMILES [*]C(=O)C(=O)[O-]
- NH4(+) (MNXM729302; chebi:28938), H4N, charge 1, SMILES [H][N+]([H])([H])[H]
- H2O2 (MNXM732620; chebi:16240), H2O2, charge 0, SMILES [H]OO[H]
- D-Amino-Acids (MNXM507461; seedM:cpd26810), C2H4NO2*, charge 0, SMILES [*][C@@H]([NH3+])C(=O)[O-]
- O2 (MNXM735438; chebi:15379), O2, charge 0, SMILES O=O
- H2O (WATER; mnx:WATER), H2O, charge 0, SMILES [H]O[H]

The same reaction in each source database:
- ModelSEED: H2O + O2 + D-Amino-Acids = NH3 + H2O2 + 2-Oxo-carboxylates
- ModelSEED: H2O + O2 + D-Amino-Acids = H2O2 + NH4+ + 2-Oxo-carboxylates

Names: D-amino-acid oxidase; D-AMINO-ACID-OXIDASE-RXN.c; D-amino-acid:oxygen oxidoreductase (deaminating); L-amino acid:O2 oxidoreductase; new yellow enzyme; ophio-amino-acid oxidase
EC numbers: 1.4.3.3 (D-amino-acid oxidase)
Source identifiers: ModelSEED rxn19365, ModelSEED rxn42110
MetaNetX MNXR175390
